anthrax toxin mechanism of action

Organism: Homo sapiens
Source: BioCarta (as imported by the Pathway Interaction Database) anthraxpathway2

Outcomes:
- necrosis: positive regulators: MEK2 (MAP2K2) {inactive}
- necrosis: positive regulators: MEK1 (MAP2K1) {inactive}
- inflammatory response: positive regulators: cyclic amp

Steps (the source gives no order; links and order are inferred where one step's product is used by another):

(1) Complex assembly
Protective Antigen [extracellular region] + Cellular receptor -> PA/cellular receptor
Where:
  PA/cellular receptor = complex of Protective Antigen, Cellular receptor
Followed by: step 2

(2)
PA/cellular receptor -> PrePore
Where:
  PrePore = complex of Cellular receptor, Protective Antigen (cleaved)
Followed by: step 3

(3) Transport
Edema factor [extracellular region] + Lethal factor [extracellular region] -> Lethal factor [cytoplasm] + Edema factor [cytoplasm]
Catalyst: PrePore
Followed by: step 4, step 5, step 6

(4)
atp -> cyclic amp
Catalyst: Edema factor [cytoplasm]
Followed by: inflammatory response

(5)
MEK1 (MAP2K1) -> MEK1 (MAP2K1) {inactive}
Catalyst: Lethal factor [cytoplasm]
Followed by: necrosis

(6)
MEK2 (MAP2K2) -> MEK2 (MAP2K2) {inactive}
Catalyst: Lethal factor [cytoplasm]
Followed by: necrosis

Participating genes (2): MAP2K1, MAP2K2